MNXR199077: S-adenosyl-L-methionine:arsenous acid As-methyltransferase

Reaction: 2 S-adenosyl-L-homocysteine (MNXM1102167) + dimethylarsinous acid (MNXM17303) + 2 H(+) (MNXM1) + 3 glutathione (MNXM490899) + 2 Thioredoxin disulfide (MNXM729077) = 2 S-adenosyl-L-methionine (MNXM1363767) + 2 Thioredoxin (MNXM741334) + arsenic triglutathione (MNXM819597) + H2O (WATER)
Mass and charge balanced.
Compounds:
- S-adenosyl-L-homocysteine (MNXM1102167; chebi:57856), C14H20N6O5S, charge 0, SMILES NC1=NC=NC2=C1N=CN2[C@@H]1O[C@H](CSCC[C@H]([NH3+])C(=O)[O-])[C@@H](O)[C@H]1O
- dimethylarsinous acid (MNXM17303; chebi:23808), C2H7AsO, charge 0, SMILES C[As](C)O
- H(+) (MNXM1; mnx:PROTON), H, charge 1, SMILES [H+]
- glutathione (MNXM490899; chebi:57925), C10H16N3O6S, charge -1, SMILES [NH3+][C@@H](CCC(=O)N[C@@H](CS)C(=O)NCC(=O)[O-])C(=O)[O-]
- Thioredoxin disulfide (MNXM729077; keggC:C00343), C10H12N4O4S2*4, charge 0, SMILES [*]N[C@H]1CSSC[C@@H](C([*])=O)NC(=O)[C@H]([*])NC(=O)[C@H]([*])NC1=O
- S-adenosyl-L-methionine (MNXM1363767; chebi:59789), C15H23N6O5S, charge 1, SMILES C[S+](CC[C@H]([NH3+])C(=O)[O-])C[C@H]1O[C@@H](N2C=NC3=C2N=CN=C3N)[C@H](O)[C@@H]1O
- Thioredoxin (MNXM741334; keggC:C00342), C10H14N4O4S2*4, charge 0, SMILES [*]N[C@@H](CS)C(=O)N[C@@H]([*])C(=O)N[C@@H]([*])C(=O)N[C@@H](CS)C([*])=O
- arsenic triglutathione (MNXM819597; chebi:183640), C30H45AsN9O18S3, charge -3, SMILES [NH3+][C@@H](CCC(=O)N[C@@H](CS[As](SC[C@H](NC(=O)CC[C@H]([NH3+])C(=O)[O-])C(=O)NCC(=O)[O-])SC[C@H](NC(=O)CC[C@H]([NH3+])C(=O)[O-])C(=O)NCC(=O)[O-])C(=O)NCC(=O)[O-])C(=O)[O-]
- H2O (WATER; mnx:WATER), H2O, charge 0, SMILES [H]O[H]
EC numbers: 2.1.1.137 (arsenite methyltransferase)

The same reaction in each source database:
- KEGG R12918 (S-adenosyl-L-methionine:arsenous acid As-methyltransferase): 2 S-Adenosyl-L-methionine + Arsenic triglutathione + 2 Thioredoxin + H2O <=> 2 S-Adenosyl-L-homocysteine + Dimethylarsinous acid + 3 Glutathione + 2 Thioredoxin disulfide
